MNXR178746: TRANS-RXNAVI-26433.ce.brachyexp.CPD-3781_CPD-3781

Reaction: beta-cyclodextrin (MNXM729519) [side 1] = beta-cyclodextrin (MNXM729519) [side 2]
Mass and charge balanced. Transport between compartments.

The same reaction in each source database:
- ModelSEED rxn29414 (TRANS-RXNAVI-26433.ce.brachyexp.CPD-3781_CPD-3781): Betadex [outside] = Betadex [inside]
